RNA Pol II (hypophosphorylated):capped pre-mRNA co (RNA Pol II (hypophosphorylated):capped pre-mRNA complex [nucleoplasm])
Signalling relations curated in SPIKE. Organism: Homo sapiens.
Generated from Reactome RNA_Pol_II__hypophosphorylated__capped_pre_mRNA_complex__nucleoplasm_1

Complex with members: Cap Binding Complex (CBC), RNA Polymerase II holoenzyme complex (hypophosphor, CTDP1
Member of: RNA Pol II (hypophosphorylated) complex bound to D (complex)